Sir2-3-4 silent chromatin complex
Organism: Saccharomyces cerevisiae S288C
Complex Portal accession: CPX-1811
Also called: Sir2-3-4 complex; Sir2-Sir3-Sir4 complex; SIR holocomplex
Assembly: Heterotrimer

Required for transcriptional repression of the silent mating type loci, HML and HMR. Spreads from sites of nucleation by first deacetylating the H3 and H4 histone tails, and then binding stably to nucleosomes to silence promoters up to 3 kb from the telomeric repeat.

Properties: Mol. wt.= 750kDa

Gene Ontology: heterochromatin assembly (GO:0031507); histone deacetylase activity (GO:0004407); chromatin silencing complex (GO:0005677); nucleosome binding (GO:0031491)

Components:
SIR2 (NAD-dependent histone deacetylase SIR2, UniProt P06700), 1 copy
SIR3 (Regulatory protein SIR3, UniProt P06701), 1 copy
SIR4 (Regulatory protein SIR4, UniProt P11978), 1 copy

EC: 2.3.1.286
Rhea reactions: RHEA:43636
Evidence: physical interaction evidence used in manual assertion (ECO:0000353); intact:EBI-443615